# The Holin Hol44 (Hol44) Family (TC 1.E.29)

Transporter Classification Database family. Class 1: Channels/Pores; subclass 1.E: Holins. Superfamily: Holin V Superfamily.

Oenococcus oeni cells are intrinsically resistant to the secreted endolysin from oenophage fOg44 (Lys44). Experiments with several antimicrobials support the hypothesis that the full activity of Lys44 requires sudden ion-nonspecific dissipation of the proton motive force, an event undertaken by the fOg44 holin in the phage infection context (Nascimento et al. 2008).